Reaction: 4,6-Dideoxy-4-oxo-dTDP-D-glucose <-> dTDP-4-oxo-6-deoxy-D-allose (SABIO-RK)
Pathways: Biosynthesis of nucleotide sugars; Biosynthesis of secondary metabolites; Metabolic pathways; Polyketide sugar unit biosynthesis
KEGG Reaction: R06437